Candidate Homo sapiens genes, from OCR of the figure and alias matching: TREH, PGLS, PGD, HEXA, GOT1, MDH1, SEA, PC, MDH2, GOT2, SDHD

Caption: The generalized central metabolic pathway adapted and modified from a previous study []. It shows the pathway context of all the genes reported in the study. The genes for Men, Men-b, Gpt and Adh have been omitted to reduce complexity. The positions of metabolites with high connectivity (pyruvate, glutamate, 2-oxglutare and aspartate) [] are shown. (Online version in colour.)
Paper: Variation in Drosophila melanogaster central metabolic genes appears driven by natural selection both within and between populations. Rodrigo Cogni, et al. Proc Biol Sci. 2015 Feb 7;282(1800):20142688. PMC4298213, F1
Pathway figure: Generalized central metabolic pathway adapted and modified from a previous study
